Ortholog: small nucleolar RNA SNOR77
KEGG ortholog K28503
Symbol: SNOR77

## Genes in model organisms
  Arabidopsis thaliana (thale cress): SNOR77
